Relations of Homo sapiens LINC01449 in Comparative Toxicogenomics Database, through Pathway Commons

LINC01449 is affected by rotenone [PMID 29955902].